EC 3.4.23.48: plasminogen activator Pla

Other names: coagulase/fibrinolysin
Class: Hydrolases (EC 3.-.-.-) > Acting on peptide bonds (peptidases) (EC 3.4.-.-) > Aspartic endopeptidases (EC 3.4.23.-)
Reaction catalysed:
- Converts human Glu-plasminogen to plasmin by cleaving the 560-Arg-|-Val-561 peptide bond that is also hydrolyzed by the mammalian u-plasminogen activator and t-plasminogen activator. Also cleaves arginyl bonds in other proteins
Comments:
- From the bacterium Yersinia pestis that causes plague.
- Belongs to peptidase family A26.

Swiss-Prot proteins (1 in 1 organisms):
- Yersinia pestis: pla (P17811)
